Epidermal growth factor receptor signaling pathway 6 (Mouse)
Organism: Mus musculus
Type: Gene Ontology causal activity model
Sourced from: gomodel: R-HSA-177929
Gene products: Adam17, Egfr, Ereg

Steps, upstream to downstream:
1. metallopeptidase activity, enabled by Adam17 [mutant phenotype: PMID 17169360]
   occurs in: plasma membrane [PMID 17169360]
   part of: signaling receptor ligand precursor processing [PMID 17169360]
   is causally upstream of, positive effect (+) step 2 (Ereg receptor ligand activity) [mutant phenotype: PMID 17169360]
2. receptor ligand activity, enabled by Ereg [direct assay, genetic interaction, sequence orthology: PMID 28783046, PMID 7706296, PMID 9556621]
   occurs in: extracellular region [PMID 28783046, PMID 9556621]
   part of: epidermal growth factor receptor signaling pathway [PMID 28783046, PMID 7706296, PMID 9556621]
   directly positively regulates (+) step 3 (Egfr transmembrane receptor protein tyrosine kinase activity) [direct assay, genetic interaction, sequence orthology: PMID 28783046, PMID 7706296, PMID 9556621]
3. transmembrane receptor protein tyrosine kinase activity, enabled by Egfr [direct assay, genetic interaction: PMID 28783046, PMID 9556621]
   occurs in: plasma membrane [PMID 28783046, PMID 9556621]
   part of: epidermal growth factor receptor signaling pathway [PMID 28783046, PMID 9556621]